Lipoprotein biosynthesis (diacylglyceryl transfer) in Acaryochloris marina (strain MBIC 11017)

Class: Protein modification

Member: Phosphatidylglycerol--prolipoprotein diacylglyceryl transferase, gene lgt (AM1_4581), UniProt B0BZB1, EC 2.5.1.145
  L-cysteinyl-[prolipoprotein] + a 1,2-diacyl-sn-glycero-3-phospho-(1'-sn-glycerol) = an S-1,2-diacyl-sn-glyceryl-L-cysteinyl-[prolipoprotein] + sn-glycerol 1-phosphate + H(+) [RHEA:56712]
  Location: Cell inner membrane; Multi-pass membrane protein
  Function: Catalyzes the transfer of the diacylglyceryl group from phosphatidylglycerol to the sulfhydryl group of the N-terminal cysteine of a prolipoprotein, the first step in the formation of mature lipoproteins.
  Evidence for the pathway: by sequence model
